tnni2a.4 (ZFIN:ZDB-GENE-040625-119)
GO-CAM causal activity model. Organism: Danio rerio.

Annotated activities:
- tnni2a.4 has no recorded molecular function [no data found: GO_REF:0000015]
- tnni2a.4 acts causally upstream of or within myofibril assembly [mutant phenotype: PMID 21245197]